Organism: Escherichia coli K-12 MG1655
EC: 6.3.2.8
Location: Cytoplasm (Probable)
General function: Involved in ATP binding
Specific function: Cell wall formation

Reactions:
UDP-N-acetylmuraminate + Adenosine triphosphate + L-Alanine + UDP-N-Acetylmuraminate => UDP-N-Acetylmuramoyl-L-alanine + Adenosine diphosphate + Phosphate + ADP
UDP-N-acetyl-α-D-muramate + L-Alanine + Adenosine triphosphate => Adenosine diphosphate + Phosphate + Hydrogen ion + UDP-N-Acetylmuramoyl-L-alanine + ADP

Metabolites:
Adenosine triphosphate; ADP; Hydrogen ion; Inorganic phosphate; L-Alanine; Phosphate; UDP-N-acetyl-α-D-muramate; UDP-N-Acetylmuraminate; UDP-N-Acetylmuramoyl-L-alanine; UDP-N-Acetylmuramyl-L-Ala

Gene Ontology:
Component: cell part; cytoplasm; intracellular part
Function: acid-amino acid ligase activity; adenyl nucleotide binding; adenyl ribonucleotide binding; ATP binding; binding; catalytic activity; ligase activity; ligase activity, forming carbon-nitrogen bonds; nucleoside binding; purine nucleoside binding; UDP-N-acetylmuramate-L-alanine ligase activity
Process: aminoglycan metabolic process; biological regulation; biosynthetic process; carbohydrate metabolic process; cell division; cell wall biogenesis; cell wall organization or biogenesis; cellular cell wall organization or biogenesis; cellular component organization or biogenesis; cellular process; glycosaminoglycan metabolic process; metabolic process; peptidoglycan biosynthetic process; peptidoglycan metabolic process; peptidoglycan-based cell wall biogenesis; polysaccharide metabolic process; primary metabolic process; regulation of biological quality; regulation of cell shape

References:
PMID 9278503, PMID 9166795, PMID 16738553, PMID 2197603, PMID 7601127, PMID 1630901

Protein: UDP-N-acetylmuramate--L-alanine ligase (murC, b0091, UniProt P17952); also called UDP-N-acetylmuramoyl-L-alanine synthetase